Caption: The regulation of metabolic pathway in immune cells. a The activation of mTORC1 induced by various factors (cytokines, glucose and oxygen, etc.) up-regulates PD-L1 expression, and inhibits the Treg cells, NK cells and T cell infiltration. In addition, the growth factors-induced mTORC2 activation could increase AKT expression and affect the glutamine metabolism, ultimately causing the ICIs (immune checkpoint inhibitors) resistance and promote the cancer growth and development. b AMPK activation enhances the uptake of fatty acids and glucose via FAT/CD36 and GLUT4 respectively. Meanwhile, the activation of AMPK increases the fatty acids oxidation and oxidative phosphorylation in mitochondria to elevate the intracellular ATP level. Ultimately, these alterations commonly affect the functions of immune cells, such as inhibiting Treg cells differentiation and function, decreasing CD4+ T cell activity, inducing MDSC cells (marrow-derived suppressor cells) and elevating the secretion of IL-17, IL-1, and IL-18, which ultimately lead to the immunosuppression
Paper: The cancer metabolic reprogramming and immune response. Longzheng Xia, et al. Mol Cancer. 2021;20:28. PMC7863491, F4
Pathway figure: Regulation of metabolic pathway in immune cells
